Equation: L-arginyl-[protein] + ATP = N(omega)-phospho-L-arginyl-[protein] + ADP + H(+)
Left side:
- L-arginyl-[protein]: GENERIC:10532; reactive part L-arginine residue (CHEBI:29965)
- ATP [ATP(4−)]: CHEBI:30616; formula C10H12N5O13P3, charge -4; SMILES Nc1ncnc2c1ncn2[C@@H]1O[C@H](COP(=O)([O-])OP(=O)([O-])OP(=O)([O-])[O-])[C@@H](O)[C@H]1O
Right side:
- N(omega)-phospho-L-arginyl-[protein]: GENERIC:10533; reactive part N(omega)-phospho-L-arginine residue (CHEBI:83226)
- ADP [ADP(3−)]: CHEBI:456216; formula C10H12N5O10P2, charge -3; SMILES Nc1ncnc2c1ncn2[C@@H]1O[C@H](COP(=O)([O-])OP(=O)([O-])[O-])[C@@H](O)[C@H]1O
- H(+) [hydron]: CHEBI:15378; formula H, charge 1; SMILES [H+]
Reaction SMILES (left to right): *N[C@@H](CCCNC(N)=[NH2+])C(*)=O.NC1=NC=NC2=C1N=CN2[C@@H]1O[C@H](COP(=O)([O-])OP(=O)([O-])OP(=O)([O-])[O-])[C@@H](O)[C@H]1O>>*N[C@@H](CCCNC(=[NH2+])NP(=O)([O-])[O-])C(*)=O.NC1=NC=NC2=C1N=CN2[C@@H]1O[C@H](COP(=O)([O-])OP(=O)([O-])[O-])[C@@H](O)[C@H]1O.[H+]
Status: approved, chemically balanced.

Enzymes curated in Swiss-Prot (67 proteins, 67 organisms):
- Geobacillus stearothermophilus (Bacillus stearothermophilus): mcsB (P0DMM5; experimental; PMID:19498169, PMID:30962626)
- Bacillus anthracis: mcsB (Q81VW0; by sequence model)
- Bacillus anthracis (strain A0248): mcsB (C3P9M6; by sequence model)
- Bacillus anthracis (strain CDC 684 / NRRL 3495): mcsB (C3LJ53; by sequence model)
- Bacillus cereus (strain 03BB102): mcsB (C1ET10; by sequence model)
- Bacillus cereus (strain AH187): mcsB (B7HQR4; by sequence model)
- Bacillus cereus (strain AH820): mcsB (B7JK87; by sequence model)
- Bacillus cereus (strain ATCC 10987 / NRS 248): mcsB (Q73FC6; by sequence model)
- Bacillus cereus (strain ATCC 14579 / DSM 31 / CCUG 7414 / JCM 2152 / NBRC 15305 / NCIMB 9373 / NCTC 2599 / NRRL B-3711): mcsB (Q81J67; by sequence model)
- Bacillus cereus (strain B4264): mcsB (B7HJ19; by sequence model)
- Bacillus cereus (strain G9842): mcsB (B7ISZ0; by sequence model)
- Bacillus cereus (strain Q1): mcsB (B9IZG5; by sequence model)
- Bacillus cereus (strain ZK / E33L): mcsB (Q63HB9; by sequence model)
- Bacillus cytotoxicus (strain DSM 22905 / CIP 110041 / 391-98 / NVH 391-98): mcsB (A7GJZ2; by sequence model)
- Bacillus licheniformis (strain ATCC 14580 / DSM 13 / JCM 2505 / CCUG 7422 / NBRC 12200 / NCIMB 9375 / NCTC 10341 / NRRL NRS-1264 / Gibson 46): mcsB (Q65PD7; by sequence model)
- Bacillus mycoides (strain KBAB4) (Bacillus weihenstephanensis): mcsB (A9VN93; by sequence model)
- Bacillus pumilus (strain SAFR-032): mcsB (A8F953; by sequence model)
- Bacillus subtilis (strain 168): mcsB (P37570; curator inference; PMID:30962626)
- Bacillus thuringiensis subsp. konkukian (strain 97-27): mcsB (Q6HPT7; by sequence model)
- Bacillus velezensis (strain DSM 23117 / BGSC 10A6 / LMG 26770 / FZB42) (Bacillus amyloliquefaciens subsp. plantarum): mcsB (A7Z0K7; by sequence model)
- Brevibacillus brevis (strain 47 / JCM 6285 / NBRC 100599): mcsB (C0ZIE6; by sequence model)
- Caldanaerobacter subterraneus subsp. tengcongensis (strain DSM 15242 / JCM 11007 / NBRC 100824 / MB4) (Thermoanaerobacter tengcongensis): mcsB (Q8R7S0; by sequence model)
- Chlamydia muridarum (strain MoPn / Nigg): mcsB (Q9PLP9; by sequence model)
- Chlamydia pneumoniae (Chlamydophila pneumoniae): mcsB (Q9Z7K4; by sequence model)
- Chlamydia trachomatis serovar D (strain ATCC VR-885 / DSM 19411 / UW-3/Cx): mcsB (O84682; by sequence model)
- Clostridium acetobutylicum (strain ATCC 824 / DSM 792 / JCM 1419 / IAM 19013 / LMG 5710 / NBRC 13948 / NRRL B-527 / VKM B-1787 / 2291 / W): mcsB (Q97EC3; by sequence model)
- Clostridium botulinum (strain Eklund 17B / Type B): mcsB (B2TIE4; by sequence model)
- Clostridium kluyveri (strain ATCC 8527 / DSM 555 / NBRC 12016 / NCIMB 10680 / K1): mcsB (A5N4L9; by sequence model)
- Clostridium kluyveri (strain NBRC 12016): mcsB (B9DY81; by sequence model)
- Clostridium novyi (strain NT): mcsB (A0PXR8; by sequence model)
- Clostridium perfringens (strain 13 / Type A): mcsB (Q8XHP0; by sequence model)
- Clostridium perfringens (strain ATCC 13124 / DSM 756 / JCM 1290 / NCIMB 6125 / NCTC 8237 / Type A): mcsB (Q0TML0; by sequence model)
- Clostridium perfringens (strain SM101 / Type A): mcsB (Q0SQA7; by sequence model)
- Clostridium tetani (strain Massachusetts / E88): mcsB (Q890L4; by sequence model)
- Desulforamulus reducens (strain ATCC BAA-1160 / DSM 100696 / MI-1) (Desulfotomaculum reducens): mcsB (A4J0X5; by sequence model)
- Exiguobacterium sp. (strain ATCC BAA-1283 / AT1b): mcsB (C4KZS5; by sequence model)
- Geobacillus kaustophilus (strain HTA426): mcsB (Q5L437; by sequence model)
- Geobacillus sp. (strain WCH70): mcsB (C5D3N8; by sequence model)
- Geobacillus thermodenitrificans (strain NG80-2): mcsB (A4IJG0; by sequence model)
- Halalkalibacterium halodurans (strain ATCC BAA-125 / DSM 18197 / FERM 7344 / JCM 9153 / C-125) (Bacillus halodurans): mcsB (Q9KGG3; by sequence model)
- Halothermothrix orenii (strain H 168 / OCM 544 / DSM 9562): mcsB (B8D093; by sequence model)
- Listeria innocua serovar 6a (strain ATCC BAA-680 / CLIP 11262): mcsB (Q92F44; by sequence model)
- Listeria monocytogenes serotype 4a (strain HCC23): mcsB (B8DGJ3; by sequence model)
- Listeria monocytogenes serotype 4b (strain CLIP80459): mcsB (C1KYG4; by sequence model)
- Listeria monocytogenes serotype 4b (strain F2365): mcsB (Q724I1; by sequence model)
- Listeria monocytogenes serovar 1/2a (strain ATCC BAA-679 / EGD-e): mcsB (Q48759; by sequence model)
- Listeria welshimeri serovar 6b (strain ATCC 35897 / DSM 20650 / CCUG 15529 / CIP 8149 / NCTC 11857 / SLCC 5334 / V8): mcsB (A0AF31; by sequence model)
- Moorella thermoacetica (strain ATCC 39073 / JCM 9320): mcsB (Q2RM40; by sequence model)
- Oceanobacillus iheyensis (strain DSM 14371 / CIP 107618 / JCM 11309 / KCTC 3954 / HTE831): mcsB (Q8EU06; by sequence model)
- Pelotomaculum thermopropionicum (strain DSM 13744 / JCM 10971 / SI): mcsB (A5D5K7; by sequence model)
- Shouchella clausii (strain KSM-K16) (Alkalihalobacillus clausii): mcsB (Q5WLU2; by sequence model)
- Staphylococcus aureus (strain COL): mcsB (Q5HIF0; by sequence model)
- Staphylococcus aureus (strain MRSA252): mcsB (Q6GJE5; by sequence model)
- Staphylococcus aureus (strain MSSA476): mcsB (Q6GBW4; by sequence model)
- Staphylococcus aureus (strain MW2): mcsB (Q8NXY9; by sequence model)
- Staphylococcus aureus (strain Mu3 / ATCC 700698): mcsB (A7WYT9; by sequence model)
- Staphylococcus aureus (strain Mu50 / ATCC 700699): mcsB (P65205; by sequence model)
- Staphylococcus aureus (strain N315): mcsB (P65206; by sequence model)
- Staphylococcus aureus (strain NCTC 8325 / PS 47): mcsB (Q2G0P6; by sequence model)
- Staphylococcus aureus (strain USA300): mcsB (Q2FJB6; by sequence model)
- Staphylococcus aureus (strain bovine RF122 / ET3-1): mcsB (Q2YSD7; by sequence model)
- Staphylococcus epidermidis (strain ATCC 12228 / FDA PCI 1200): mcsB (Q8CTU5; by sequence model)
- Staphylococcus epidermidis (strain ATCC 35984 / DSM 28319 / BCRC 17069 / CCUG 31568 / BM 3577 / RP62A): mcsB (Q5HRM9; by sequence model)
- Staphylococcus haemolyticus (strain JCSC1435): mcsB (Q4L3I3; by sequence model)
- Staphylococcus saprophyticus subsp. saprophyticus (strain ATCC 15305 / DSM 20229 / NCIMB 8711 / NCTC 7292 / S-41): mcsB (Q49V33; by sequence model)
- Symbiobacterium thermophilum (strain DSM 24528 / JCM 14929 / IAM 14863 / T): mcsB (Q67JN4; by sequence model)
- Syntrophomonas wolfei subsp. wolfei (strain DSM 2245B / Goettingen): mcsB (Q0AUE7; by sequence model)

Literature: PMID:22517742, PMID:19498169

Enzyme classification: EC 2.7.14.1, protein arginine kinase
Gene Ontology function: GO:1990424 protein arginine kinase activity
Cross-references: MetaCyc RXN8J2-140
Rhea entry RHEA:43384.
